L-2-hydroxyglutarate dehydrogenase
EC 1.1.99.2
Class: Oxidoreductases > Acting on the CH-OH group of donors > With unknown physiological acceptors
Systematic name: (S)-2-hydroxyglutarate:acceptor 2-oxidoreductase
Also called: alpha-ketoglutarate reductase; alpha-hydroxyglutarate dehydrogenase; L-alpha-hydroxyglutarate dehydrogenase; hydroxyglutaric dehydrogenase; alpha-hydroxyglutarate oxidoreductase; L-alpha-hydroxyglutarate:NAD+ 2-oxidoreductase; alpha-hydroxyglutarate dehydrogenase (NAD+ specific); (S)-2-hydroxyglutarate:(acceptor) 2-oxidoreductase

Reaction:
  (S)-2-hydroxyglutarate + acceptor = 2-oxoglutarate + reduced acceptor

Reactions in KEGG:
  (S)-2-Hydroxyglutarate + Acceptor <=> 2-Oxoglutarate + Reduced acceptor (R00298)
  2-Hydroxyglutarate + FAD <=> 2-Oxoglutarate + FADH2 (R03534)

Substrates:
  (S)-2-hydroxyglutarate; acceptor

Products:
  2-oxoglutarate; reduced acceptor

Pathways:
  Butanoate metabolism (map00650)
  Metabolic pathways (map01100)

Orthologs:
  2-hydroxyglutarate dehydrogenase (L2HGDH, K00109): human L2HGDH; Arabidopsis AT3G56840

History:
  EC 1.1.99.2 created 1961, modified 2013

References:
  Weil-Malherbe H. The oxidation of l(-)alpha-hydroxyglutaric acid in animal tissues. Biochem J 31:2080-94 (1937) PMID:16746551
